A compound

Properties:
* Formula: C14H12O2
* Exact mass: 212.0837
* Mol weight: 212.24

Reactions:
* Anthracene + Oxygen + 2 H+ + 2 e- <=> this compound (R07687, EC 1.14.-.-)
* this compound <=> 9,10-Dihydroxyanthracene + 2 H+ (R07688, EC 1.1.-.-)

Pathways:
* Polycyclic aromatic hydrocarbon degradation (map00624)
* Microbial metabolism in diverse environments (map01120)

The compound described above: Anthracene-9,10-dihydrodiol
KEGG compound C16205

Cross-references:
* PubChem: 47205513
* ChEBI: 80377
* J-GLOBAL: J664.757J
